Pathway figure: Impact of a Transposon Insertion in phzF2 on the Specialized Metabolite Production and Interkingdom Interactions of Pseudomonas aeruginosa
Paper: Impact of a Transposon Insertion in phzF2 on the Specialized Metabolite Production and Interkingdom Interactions of Pseudomonas aeruginosa. Vanessa V. Phelan, et al. J Bacteriol. 2014 May;196(9):1683-1693. PMC3993319, F4
Candidate Homo sapiens genes, from OCR of the figure and alias matching: BCL2L13, PIWIL2, DNAI7, LAS1L, LIMASI, FLVCR1

Caption: P. aeruginosa uses hierarchical signaling pathways to control specialized metabolite production. Gene regulators are represented by blue boxes, biosynthetic pathways are represented by green boxes, and structures of key metabolites are shown. The hierarchical signaling pathways of P. aeruginosa begin with two HSL-dependent regulatory pathways, las and rhl, linked to the AQ system. LasI produces 3-oxo-C12-HSL, and RhlI produces C4-HSL. These HSLs interact with the transcriptional regulators LasR and RhlR, respectively, to activate target promoters. The rhl signaling pathway directly regulates rhamnolipid biosynthesis. Both las and rhl signaling have been implicated in regulating AQ biosynthesis through the PqsR (MvfR) regulator. Of the AQ metabolites produced, only HHQ, PQS, and HQNO have defined biological activities. HHQ and PQS have been implicated in the regulation of production of the phenazine molecular family. The two best-studied phenazines are PCA and PYO. PYO has been shown to induce SoxR signaling. The link between siderophore biosynthesis and the signaling pathways remains unknown. However, PQS has been described as activating pyoverdine and pyochelin biosynthesis in a non-signaling-dependent manner.
